Dcaf11 mouse PMID:38301772
Organism: Mus musculus
Type: Gene Ontology causal activity model
Gene products: Dcaf11, Nfe2l2

Activities:
1. activity of Dcaf11 [mutant phenotype: PMID 38301772]
   occurs in: hippocampus [PMID 38301772]
   is causally upstream of or within step 2 (gene expression) [mutant phenotype: PMID 38301772]
2. gene expression
   input: Nfe2l2 [PMID 38301772]
3. activity of Dcaf11 [mutant phenotype: PMID 38301772]
   occurs in: hippocampus [PMID 38301772]
   is causally upstream of or within step 4 (protein stabilization) [mutant phenotype: PMID 38301772]
4. protein stabilization
   input: Nfe2l2 [PMID 38301772]
5. activity of Dcaf11 [mutant phenotype: PMID 38301772]
   occurs in: hippocampus [PMID 38301772]
   is causally upstream of or within response to oxidative stress [mutant phenotype: PMID 38301772]
6. activity of Dcaf11 [mutant phenotype: PMID 38301772]
   is causally upstream of or within protein metabolic process [mutant phenotype: PMID 38301772]
7. activity of Dcaf11 [mutant phenotype: PMID 38301772]
   is causally upstream of or within exploration behavior [mutant phenotype: PMID 38301772]
8. activity of Dcaf11 [mutant phenotype: PMID 38301772]
   is causally upstream of or within memory [mutant phenotype: PMID 38301772]
9. activity of Dcaf11 [mutant phenotype: PMID 38301772]
   is causally upstream of or within cognition [mutant phenotype: PMID 38301772]
10. activity of Dcaf11 [mutant phenotype: PMID 38301772]
   is causally upstream of or within behavior [mutant phenotype: PMID 38301772]
11. activity of Dcaf11 [mutant phenotype: PMID 38301772]
   is causally upstream of or within respiratory system process [mutant phenotype: PMID 38301772]